Glycerophospholipid metabolism in Natronomonas pharaonis
Subsystem of OptFlux repository model iOG654, a genome-scale metabolic model of Natronomonas pharaonis. It holds 5 reactions.
The model file names no subsystems; reactions are grouped by the subsystem or pathway that their identifiers have in BiGG, VMH, KEGG or MetaCyc, so a group may be only a fragment of its pathway.

1. 2.7.8.5 (R01801)
   CDPdiacylglycerol + Glycerol 1-phosphate => CMP + Phosphatidylglycerophosphate  (intracellular)

2. Phsophatidyl-L-serine carboxy-lyase (R02055)
   Phosphatidylserine => Phosphatidylethanolamine + CO2  (intracellular)

3. Geranylgeranyl diphosphate:sn-glyceryl phosphate (R04158)
   Geranylgeranyl diphosphate + Glycerol 1-phosphate => Pyrophosphate + sn-3-O-(Geranylgeranyl)glycerol 1-phosphate + H+  (intracellular)

4. Geranylgeranyl diphosphate:sn-3-O-(geranylgeranyl)glycerol (R04520)
   Geranylgeranyl diphosphate + sn-3-O-(Geranylgeranyl)glycerol 1-phosphate <=> Pyrophosphate + 2,3-Bis-O-(geranylgeranyl)glycerol 1-phosphate + H+  (intracellular)

5. 1.1.1.261 (R05679)
   Glycerol 1-phosphate + NAD+ <=> Glycerone phosphate + NADH + H+  (intracellular)